LRRK1 (leucine-rich repeat kinase 1)
Signalling relations curated in SPIKE. Organism: Homo sapiens.

Interacts with: C9orf163 (Y2H) [PMID 17145710, 17353931]; S100A8 (IP) [PMID 17353931]; PAK4 (Y2H) [PMID 17145710]; LYZ (Y2H) [PMID 17145710, 17353931]; RIMS1 (Y2H) [PMID 17145710, 17353931]